Upregulated AspH activates the Notch signaling pathway
Diverse molecular functions of aspartate β-hydroxylase in cancer. Wenqian Zheng, et al. Oncol Rep. 2020 Dec;44(6):2364-2372. PMC7610305, Figure 1

Upregulated AspH activates the Notch signaling pathway. HIF-1α controls AspH expression at the transcriptional level by interacting with the HRE. AspH upregulation promotes the release of the NICD from the Notch receptor. NICD enters the nucleus and forms a Notch transcription activation complex with RBPJ and MAML. Subsequently, the downstream Notch-responsive genes are activated. AspH, aspartate β-hydroxylase; NICD, Notch intracellular domain; NECD, Notch extracellular domain; HRE, hypoxia response element; HIF-1α, hypoxia-inducible factor 1α; MAML, mastermind-like; ADAM, a disintegrin and metalloproteinase; HES1, hairy and enhancer of split-1; HEY1, hairy-related transcription factor-1; EpCAM, epithelial cell adhesion molecule; PCNA, proliferating cell nuclear antigen; JAG, Jagged; RBJP, recombination signal binding protein Jκ; ADAM, a disintegrin and metalloproteinase.

Automatic matches of the figure's words to Homo sapiens gene names (unchecked): ASPH, CD44, EPCAM, RBPJ, CCND3, PCNA
